Enzyme: Prkcb
Organism: Rattus norvegicus
Source: iPTMnet
Note: the organism is that of the substrates

Substrates (phosphorylation sites) (2):
- Gja1 (gap junction protein, alpha 1): S368 (SIGNOR); PMID 10871288
- Prkcb (protein kinase C, beta): S16 (UniProt); S661 (UniProt); T17 (UniProt); T314 (UniProt); T324 (UniProt); T635 (UniProt); T642 (UniProt); PMID 8327493, 21215369
